MNXR167862: reaction in the MetaNetX namespace

Reaction: hexadecan-1-ol + 1-octadecanoylglycerone 3-phosphate = 1-O-hexadecylglycerone 3-phosphate + H(+) + octadecanoate
Mass and charge balanced.
Compounds:
- hexadecan-1-ol (MNXM1370881; chebi:16125), C16H34O, charge 0, SMILES CCCCCCCCCCCCCCCCO
- 1-octadecanoylglycerone 3-phosphate (MNXM33006; chebi:83203), C21H39O7P, charge -2, SMILES CCCCCCCCCCCCCCCCCC(=O)OCC(=O)COP(=O)([O-])[O-]
- 1-O-hexadecylglycerone 3-phosphate (MNXM145649; chebi:77429), C19H37O6P, charge -2, SMILES CCCCCCCCCCCCCCCCOCC(=O)COP(=O)([O-])[O-]
- H(+) (MNXM1; mnx:PROTON), H, charge 1, SMILES [H+]
- octadecanoate (MNXM236; chebi:25629), C18H35O2, charge -1, SMILES CCCCCCCCCCCCCCCCCC(=O)[O-]

The same reaction in each source database:
- Rhea 40711: 1-octadecanoylglycerone 3-phosphate + hexadecan-1-ol = 1-O-hexadecylglycerone 3-phosphate + octadecanoate + H(+)
